3-phosphoshikimate 1-carboxyvinyltransferase (gene AROA, UniProt Q6G0X3, HMDBP12880); also called 5-enolpyruvylshikimate-3-phosphate synthase, EPSP synthase, EPSPS

Organism: Bartonella quintana str. Toulouse
EC: 2.5.1.19
Specific function: Catalyzes the transfer of the enolpyruvyl moiety of phosphoenolpyruvate (PEP) to the 5-hydroxyl of shikimate-3-phosphate (S3P) to produce enolpyruvyl shikimate-3-phosphate and inorganic phosphate.
Domains: EPSP_synthase (PF00275)

Associated metabolites:
D-Erythrose; Shikimate-3-phosphate

Pathways:
Biosynthesis of amino acids (map01230); Biosynthesis of secondary metabolites (map01110); chorismate biosynthesis; Phenylalanine, tyrosine and tryptophan biosynthesis (map00400)

Gene Ontology:
Biological process: cellular amino acid biosynthetic process; aromatic amino acid family biosynthetic process; chorismate biosynthetic process
Cellular component: cytoplasm
Molecular function: 3-phosphoshikimate 1-carboxyvinyltransferase activity

References:
PMID 15210978